Pathway: glycolysis
Organism: Ehrlichia ruminantium (strain Welgevonden)

Class: Carbohydrate degradation

Sub-pathway: pyruvate from D-glyceraldehyde 3-phosphate
Step 3 of 5: 2,3-bisphosphoglycerate-independent phosphoglycerate mutase, gene gpmI (Erum5150), UniProt Q5HB16, EC 5.4.2.12
  (2R)-2-phosphoglycerate = (2R)-3-phosphoglycerate [RHEA:15901]
  Cofactors: Mn(2+)
  Evidence for the pathway: by sequence model
Step 4 of 5: Enolase, gene eno (Erum4840), UniProt Q5HB46, EC 4.2.1.11
  (2R)-2-phosphoglycerate = phosphoenolpyruvate + H2O [RHEA:10164]
  Cofactors: Mg(2+)
  Location: Cytoplasm. Secreted. Cell surface
  Evidence for the pathway: by sequence model
